Ma2007_HumanMetabol_woEnergy (BioModels MODEL2021729243) (part 7 of 11)

Publication: PMID 17882155

792. RE2788: D-Galactosyl-N-acetyl-D-galactosaminyl-(N-acetylneuraminyl)-D- => GalNAc-GM1
793. R05944: D-Galactosyl-N-acetyl-D-galactosaminyl-(N-acetylneuraminyl)-D- <=> (Gal)2 (GalNAc)1 (Glc)1 (LFuc)1 (Neu5Ac)1 (Cer)1
794. R04660: N-Acetylneuraminyl-D-galactosyl-N-acetyl-D-galactosaminyl-(N- <=> GT1a
795. R05945: N-Acetylneuraminyl-D-galactosyl-N-acetyl-D-galactosaminyl-(N- <=> (Gal)2 (GalNAc)1 (Glc)1 (Neu5Ac)3 (Cer)1 (G00128)
796. R05109: GD3 => GD2
797. R05947: GD3 <=> NeuAc-alpha2->8NeuAc-alpha2->8NeuAc2->3LacCer
798. R05110: GD2 => GD1b
799. RE2721: GA2 <=> ganglioside GA2 III3-sulfate
800. R05957: GA1 <=> (Gal)2 (GalNAc)1 (Glc)1 (Neu5Ac)1 (Cer)1
801. R05114: GT1b <=> GQ1
802. R05951: GT1b <=> (Gal)2 (GalNAc)1 (Glc)1 (Neu5Ac)4 (Cer)1 (G00129)
803. R05952: NeuAc-alpha2->8NeuAc-alpha2->8NeuAc2->3LacCer => (Gal)1 (GalNAc)1 (Glc)1 (Neu5Ac)3 (Cer)1
804. RE2720: ganglioside GQ1c <=> ganglioside GP1calpha
805. RE2724: ganglioside GA2 II3-sulfate <=> ganglioside GA2 II3,III3-bis-sulfate
806. R05953: (Gal)1 (GalNAc)1 (Glc)1 (Neu5Ac)3 (Cer)1 => (Gal)2 (GalNAc)1 (Glc)1 (Neu5Ac)3 (Cer)1 (G00120)
807. R05954: (Gal)2 (GalNAc)1 (Glc)1 (Neu5Ac)3 (Cer)1 (G00120) <=> (Gal)2 (GalNAc)1 (Glc)1 (Neu5Ac)4 (Cer)1 (G00121)
808. R05955: (Gal)2 (GalNAc)1 (Glc)1 (Neu5Ac)4 (Cer)1 (G00121) <=> (Gal)2 (GalNAc)1 (Glc)1 (Neu5Ac)5 (Cer)1
809. R05958: (Gal)2 (GalNAc)1 (Glc)1 (Neu5Ac)1 (Cer)1 <=> (Gal)2 (GalNAc)1 (Glc)1 (Neu5Ac)2 (Cer)1 (G00126)
810. R05959: (Gal)2 (GalNAc)1 (Glc)1 (Neu5Ac)1 (Cer)1 <=> (Gal)2 (GalNAc)1 (Glc)1 (Neu5Ac)2 (Cer)1 (G00127)
811. RE2730: beta-D-Galactosyl-1,4-beta-D-glucosylceramide => IsoGlobotriasyl ceramide
812. R04183: Globoside <=> N-Acetyl-D-galactosaminyl-N-Acetyl-D-galactosaminyl-1,3-D-
813. R05964: Globoside => (Gal)3 (GalNAc)1 (Glc)1 (Cer)1
814. R05961: Trihexosylceramide <=> beta-D-Galactosyl-1,4-beta-D-glucosylceramide
815. R04184: Trihexosylceramide <=> Globoside
816. RE2731: IsoGlobotriasyl ceramide => isoglobotetraosyl ceramide
817. RE2732: isoglobotetraosyl ceramide => isoglobopentaosyl ceramide
818. R05967: (Gal)3 (GalNAc)1 (Glc)1 (Cer)1 <=> (Gal)3 (GalNAc)1 (Glc)1 (Neu5Ac)1 (Cer)1
819. R05968: (Gal)3 (GalNAc)1 (Glc)1 (Cer)1 <=> (Gal)3 (GalNAc)1 (Glc)1 (LFuc)1 (Cer)1
820. R05902: (Gal)3 (GalNAc)1 (Glc)1 (Cer)1 => (Gal)3 (GalNAc)1 (Glc)1 (GlcNAc)1 (Cer)1
821. R05903: (Gal)3 (GalNAc)1 (Glc)1 (GlcNAc)1 (Cer)1 => (Gal)4 (GalNAc)1 (Glc)1 (GlcNAc)1 (Cer)1
822. R05904: (Gal)4 (GalNAc)1 (Glc)1 (GlcNAc)1 (Cer)1 <=> (Gal)4 (GalNAc)1 (Glc)1 (GlcNAc)1 (LFuc)1 (Cer)1
823. R04610: N-Acetyl-D-glucosaminyl-1,3-beta-D-galactosyl-1,4-D- => 1,3-beta-D-Galactosyl-N-acetyl-D-glucosaminyl-1,3-beta-D-galactosyl-
824. R06156: 1,3-beta-D-Galactosyl-N-acetyl-D-glucosaminyl-1,3-beta-D-galactosyl- <=> Fuc-alpha1->2Gal-beta1->3GlcNAc-beta1->3Gal-beta1->4Glc-beta1-1'Cer
825. R06169: 1,3-beta-D-Galactosyl-N-acetyl-D-glucosaminyl-1,3-beta-D-galactosyl- => (Gal)3 (Glc)1 (GlcNAc)1 (Cer)1 (G00038)
826. R06155: 1,3-beta-D-Galactosyl-N-acetyl-D-glucosaminyl-1,3-beta-D-galactosyl- <=> (Gal)2 (Glc)1 (GlcNAc)1 (LFuc)1 (Cer)1 (G00046)
827. R06153: 1,3-beta-D-Galactosyl-N-acetyl-D-glucosaminyl-1,3-beta-D-galactosyl- <=> (Gal)2 (Glc)1 (GlcNAc)1 (Neu5Ac)1 (Cer)1 (G00047)
828. R06164: Gal-alpha1->3(Fuc-alpha1->2)Gal-beta1->3GlcNAc-beta1->3LacCer <=> (Gal)3 (Glc)1 (GlcNAc)1 (LFuc)2 (Cer)1
829. R06168: Fuc-alpha1->2Gal-beta1->3GlcNAc-beta1->3Gal-beta1->4Glc-beta1-1'Cer => Gal-alpha1->3(Fuc-alpha1->2)Gal-beta1->3GlcNAc-beta1->3LacCer
830. R06167: Fuc-alpha1->2Gal-beta1->3GlcNAc-beta1->3Gal-beta1->4Glc-beta1-1'Cer => (Gal)2 (GalNAc)1 (Glc)1 (GlcNAc)1 (LFuc)1 (Cer)1
831. R06163: Fuc-alpha1->2Gal-beta1->3GlcNAc-beta1->3Gal-beta1->4Glc-beta1-1'Cer <=> (Gal)2 (Glc)1 (GlcNAc)1 (LFuc)2 (Cer)1 (G00045)
832. R06170: (Gal)3 (Glc)1 (GlcNAc)1 (Cer)1 (G00038) <=> Gal-alpha1->3(Fuc-alpha1->2)Gal-beta1->3GlcNAc-beta1->3LacCer
833. R06162: (Gal)2 (GalNAc)1 (Glc)1 (GlcNAc)1 (LFuc)1 (Cer)1 <=> (Gal)2 (GalNAc)1 (Glc)1 (GlcNAc)1 (LFuc)2 (Cer)1
834. R06165: (Gal)2 (Glc)1 (GlcNAc)1 (Neu5Ac)1 (Cer)1 (G00047) <=> (Gal)2 (Glc)1 (GlcNAc)1 (LFuc)1 (Neu5Ac)1 (Cer)1 (G00048)
835. R05977: N-Acetyl-D-glucosaminyl-1,3-beta-D-galactosyl-1,4-D- => beta-D-Galactosyl-1,4-N-acetyl-beta-D-glucosaminyl-1,3-beta-D-
836. R04659: beta-D-Galactosyl-1,4-N-acetyl-beta-D-glucosaminyl-1,3-beta-D- => N-Acetyl-D-glucosaminyl-1,3-beta-D-galactosyl-1,4-N-acetyl-beta-D-
837. R05978: beta-D-Galactosyl-1,4-N-acetyl-beta-D-glucosaminyl-1,3-beta-D- => (Gal)3 (Glc)1 (GlcNAc)1 (Cer)1 (G00051)
838. R06024: beta-D-Galactosyl-1,4-N-acetyl-beta-D-glucosaminyl-1,3-beta-D- <=> (Gal)2 (Glc)1 (GlcNAc)1 (LFuc)2 (Cer)1 (G00056)
839. R06025: beta-D-Galactosyl-1,4-N-acetyl-beta-D-glucosaminyl-1,3-beta-D- <=> (Gal)2 (Glc)1 (GlcNAc)1 (LFuc)1 (Cer)1 (G00060)
840. R06215: beta-D-Galactosyl-1,4-N-acetyl-beta-D-glucosaminyl-1,3-beta-D- <=> (Gal)2 (Glc)1 (GlcNAc)1 (Neu5Ac)1 (Cer)1 (G00061)
841. R06075: alpha-N-Acetylneuraminyl-2,3-beta-D-galactosyl-1,4-N-acetyl-beta-D- <=> (Gal)2 (Glc)1 (GlcNAc)1 (LFuc)1 (Neu5Ac)1 (Cer)1 (G00063)
842. R06032: alpha-N-Acetylneuraminyl-2,3-beta-D-galactosyl-1,4-N-acetyl-beta-D- <=> (Gal)2 (Glc)1 (GlcNAc)1 (Neu5Ac)2 (Cer)1
843. R06033: N-Acetyl-D-glucosaminyl-1,3-beta-D-galactosyl-1,4-N-acetyl-beta-D- => (Gal)3 (Glc)1 (GlcNAc)2 (Cer)1
844. R06198: Type A glycolipid => (Gal)3 (GalNAc)1 (Glc)1 (GlcNAc)1 (LFuc)1 (Cer)1
845. R06027: (Gal)3 (Glc)1 (GlcNAc)1 (Cer)1 (G00051) <=> (Gal)3 (Glc)1 (GlcNAc)1 (LFuc)1 (Cer)1
846. R06187: (Gal)2 (Glc)1 (GlcNAc)1 (LFuc)1 (Cer)1 (G00055) => Type A glycolipid
847. R06029: (Gal)2 (Glc)1 (GlcNAc)1 (LFuc)1 (Cer)1 (G00055) => (Gal)3 (Glc)1 (GlcNAc)1 (LFuc)1 (Cer)1
848. R06095: (Gal)2 (Glc)1 (GlcNAc)1 (LFuc)1 (Cer)1 (G00055) <=> (Gal)2 (Glc)1 (GlcNAc)1 (LFuc)2 (Cer)1 (G00056)
849. R06031: (Gal)3 (GalNAc)1 (Glc)1 (GlcNAc)1 (LFuc)1 (Cer)1 <=> (Gal)3 (GalNAc)1 (Glc)1 (GlcNAc)1 (LFuc)2 (Cer)1
850. R06197: (Gal)3 (GalNAc)1 (Glc)1 (GlcNAc)1 (LFuc)2 (Cer)1 => (Gal)3 (GalNAc)2 (Glc)1 (GlcNAc)1 (LFuc)2 (Cer)1
851. R05974: (Gal)3 (Glc)1 (GlcNAc)2 (Cer)1 => (Gal)3 (Glc)1 (GlcNAc)3 (Cer)1 (G00068)
852. R06035: (Gal)3 (Glc)1 (GlcNAc)2 (Cer)1 <=> (Gal)3 (Glc)1 (GlcNAc)2 (LFuc)1 (Cer)1 (G00071)
853. R06230: (Gal)3 (Glc)1 (GlcNAc)2 (Cer)1 <=> (Gal)3 (Glc)1 (GlcNAc)2 (LFuc)1 (Cer)1 (G00076)
854. R06189: (Gal)3 (Glc)1 (GlcNAc)2 (Cer)1 => (Gal)3 (Glc)1 (GlcNAc)3 (Cer)1 (G00077)
855. R06216: (Gal)3 (Glc)1 (GlcNAc)2 (Cer)1 <=> (Gal)3 (Glc)1 (GlcNAc)2 (Neu5Ac)1 (Cer)1 (G00087)
856. R06037: (Gal)3 (Glc)1 (GlcNAc)2 (Cer)1 <=> (Gal)3 (Glc)1 (GlcNAc)2 (Neu5Ac)1 (Cer)1 (G00088)
857. R06038: (Gal)3 (Glc)1 (GlcNAc)2 (Cer)1 <=> (Gal)3 (Glc)1 (GlcNAc)2 (LFuc)1 (Cer)1 (G00089)
858. R06097: (Gal)3 (Glc)1 (GlcNAc)3 (Cer)1 (G00068) => (Gal)4 (Glc)1 (GlcNAc)3 (Cer)1 (G00069)
859. R06039: (Gal)4 (Glc)1 (GlcNAc)3 (Cer)1 (G00069) <=> (Gal)4 (Glc)1 (GlcNAc)3 (LFuc)1 (Cer)1 (G00084)
860. R06193: (Gal)3 (Glc)1 (GlcNAc)2 (LFuc)1 (Cer)1 (G00071) => (Gal)3 (GalNAc)1 (Glc)1 (GlcNAc)2 (LFuc)1 (Cer)1
861. R06076: (Gal)3 (Glc)1 (GlcNAc)2 (LFuc)1 (Cer)1 (G00071) <=> (Gal)3 (Glc)1 (GlcNAc)2 (LFuc)2 (Cer)1 (G00081)
862. R06190: (Gal)3 (Glc)1 (GlcNAc)2 (LFuc)1 (Cer)1 (G00071) => (Gal)4 (Glc)1 (GlcNAc)2 (LFuc)1 (Cer)1
863. R06192: (Gal)3 (GalNAc)1 (Glc)1 (GlcNAc)2 (LFuc)1 (Cer)1 => (Gal)4 (GalNAc)1 (Glc)1 (GlcNAc)2 (LFuc)1 (Cer)1
864. R06041: (Gal)4 (GalNAc)1 (Glc)1 (GlcNAc)2 (LFuc)1 (Cer)1 <=> (Gal)4 (GalNAc)1 (Glc)1 (GlcNAc)2 (LFuc)2 (Cer)1
865. R06191: (Gal)4 (GalNAc)1 (Glc)1 (GlcNAc)2 (LFuc)2 (Cer)1 => (Gal)4 (GalNAc)2 (Glc)1 (GlcNAc)2 (LFuc)2 (Cer)1
866. R06021: (Gal)3 (Glc)1 (GlcNAc)3 (Cer)1 (G00077) => (Gal)4 (Glc)1 (GlcNAc)3 (Cer)1 (G00078)
867. R06227: (Gal)3 (Glc)1 (GlcNAc)2 (LFuc)2 (Cer)1 (G00081) <=> (Gal)3 (Glc)1 (GlcNAc)2 (LFuc)3 (Cer)1
868. R06222: (Gal)4 (Glc)1 (GlcNAc)3 (LFuc)1 (Cer)1 (G00084) <=> (Gal)4 (Glc)1 (GlcNAc)3 (LFuc)2 (Cer)1 (G00085)
869. R06224: (Gal)4 (Glc)1 (GlcNAc)3 (LFuc)2 (Cer)1 (G00085) <=> (Gal)4 (Glc)1 (GlcNAc)3 (LFuc)3 (Cer)1
870. R06221: (Gal)3 (Glc)1 (GlcNAc)2 (LFuc)1 (Cer)1 (G00089) <=> (Gal)3 (Glc)1 (GlcNAc)2 (LFuc)2 (Cer)1 (G00090)
871. R06232: (Gal)3 (Glc)1 (GlcNAc)2 (LFuc)1 (Cer)1 (G00089) <=> (Gal)3 (Glc)1 (GlcNAc)2 (LFuc)1 (Neu5Ac)1 (Cer)1
872. R06086: (Gal)4 (Glc)1 (GlcNAc)3 (LFuc)1 (Cer)1 (G04561) <=> (Gal)4 (Glc)1 (GlcNAc)3 (LFuc)2 (Cer)1 (G00079)
873. R01281: Palmitoyl-CoA + L-Serine => 3-Dehydrosphinganine
874. R01493: N-Acylsphingosine => Carboxylate + Sphingosine
875. R01494: N-Acylsphingosine => Sphingosine
876. R01891: N-Acylsphingosine => Sphingomyelin
877. R01497: N-Acylsphingosine => Glucosylceramide
878. RE2677: N-Acylsphingosine => Galactosylceramide
879. R01495: N-Acylsphingosine => Ceramide 1-phosphate
880. R01926: Sphingosine => Sphingosine 1-phosphate
881. R02541: Sphingomyelin => N-Acylsphingosine
882. R02976: Sphinganine => Sphinganine 1-phosphate
883. R02978: Sphinganine <=> 3-Dehydrosphinganine
884. RE2667: Sphinganine <=> Dihydroceramide
885. R02464: Sphinganine 1-phosphate <=> Ethanolamine phosphate + Hexadecanal
886. R06520: Sphinganine 1-phosphate <=> Sphinganine
887. R01498: Glucosylceramide => N-Acylsphingosine
888. RE2680: Glucosylceramide => beta-D-Galactosyl-1,4-beta-D-glucosylceramide
889. R03355: beta-D-Galactosyl-1,4-beta-D-glucosylceramide => Glucosylceramide
890. RE2717: Psychosine <=> D-Galactose + Sphingosine
891. RE2718: Psychosine => Psychosine sulfate
892. R03617: Galactosylceramide => N-Acylsphingosine
893. R04017: Galactosylceramide => Sulfatide
894. RE2666: Galactosylceramide => Digalactosylceramide
895. R04018: Galactosylceramide <=> GM4
896. RE2679: Galactosylceramide <=> ganglioside GM4
897. R06522: Ceramide 1-phosphate <=> N-Acylsphingosine
898. R04322: 2-(2-Hydroxyacyl)sphingosine => 1-(beta-D-Galactosyl)-2-(2-hydroxyacyl)sphingosine
899. R06521: Sphingosine 1-phosphate <=> Sphingosine
900. R06516: Sphingosine 1-phosphate <=> Ethanolamine phosphate
901. R04019: Digalactosylceramide => Galactosylceramide
902. R05105: Digalactosylceramide => Digalactosylceramidesulfate
903. R06518: Dihydroceramide <=> Sphinganine
904. R06528: Phytoceramide <=> Phytosphingosine
905. R07129: Dolichyl phosphate D-mannose + (GlcN)1 (Ino(acyl)-P)1 (Man)3 (EtN)1 (P)1 <=> Dolichyl phosphate + (GlcN)1 (Ino(acyl)-P)1 (Man)4 (EtN)1 (P)1
906. R05923: (GlcN)1 (Ino(acyl)-P)1 (Man)4 (EtN)1 (P)1 <=> (GlcN)1 (Ino(acyl)-P)1 (Man)4 (EtN)2 (P)2
907. R05924: (GlcN)1 (Ino(acyl)-P)1 (Man)4 (EtN)2 (P)2 <=> (GlcN)1 (Ino(acyl)-P)1 (Man)4 (EtN)3 (P)3
908. R05918: (GlcN)1 (Ino-P)1 <=> (GlcN)1 (Ino(acyl)-P)1
909. R05919: (GlcN)1 (Ino(acyl)-P)1 <=> (GlcN)1 (Ino(acyl)-P)1 (Man)1
910. R05920: (GlcN)1 (Ino(acyl)-P)1 (Man)1 <=> (GlcN)1 (Ino(acyl)-P)1 (Man)1 (EtN)1 (P)1
911. R05921: (GlcN)1 (Ino(acyl)-P)1 (Man)1 (EtN)1 (P)1 <=> (GlcN)1 (Ino(acyl)-P)1 (Man)2 (EtN)1 (P)1
912. R05922: (GlcN)1 (Ino(acyl)-P)1 (Man)2 (EtN)1 (P)1 <=> (GlcN)1 (Ino(acyl)-P)1 (Man)3 (EtN)1 (P)1
913. R00908: beta-Alanine <=> 3-Oxopropanoate
914. R03655: L-Histidine + tRNA(His) => L-Histidyl-tRNA(His)
915. R01167: L-Histidine => 1H-Imidazole-4-ethanamine
916. R01168: L-Histidine => Urocanate
917. R01166: Carnosine <=> beta-Alanine + L-Histidine
918. RE2081: Carnosine <=> acetylcarnosine
919. R02155: 1H-Imidazole-4-ethanamine => N-Methylhistamine
920. R02150: 1H-Imidazole-4-ethanamine => Imidazole-4-acetaldehyde
921. R02287: 5-Formiminotetrahydrofolate + L-Glutamate <=> Tetrahydrofolate + N-Formimino-L-glutamate
922. RE3625: Urocanate <=> cis-urocanate
923. RE3631: Urocanate <=> S-[2-carboxy-1-(1H-imidazol-4-yl)ethyl]glutathione
924. R03139: 1,3-Diaminopropane => beta-Aminopropion aldehyde
925. R02288: 4-Imidazolone-5-propanoate <=> N-Formimino-L-glutamate
926. R02914: 4-Imidazolone-5-propanoate <=> Urocanate
927. R04674: N-Methylhistamine => Methylimidazole acetaldehyde
928. R04065: Imidazole-4-acetaldehyde <=> Imidazole-4-acetate
929. R00904: beta-Aminopropion aldehyde <=> beta-Alanine
930. R04996: Methylimidazole acetaldehyde <=> Methylimidazoleacetic acid
931. RE3630: N-acetyl-S-[2-carboxy-1-(1 H-imidazol-4-yl)ethyl]-L-cysteine <=> S-[2-carboxy-1-(1 H-imidazol-4-yl)ethyl]-L-cysteine
932. RE3629: S-[2-carboxy-1-(1 H-imidazol-4-yl)ethyl]-L-cysteine <=> N-acetyl-S-[2-carboxy-1-(1 H-imidazol-4-yl)ethyl]-L-cysteine
933. RE3633: S-[2-carboxy-1-(1 H-imidazol-4-yl)ethyl]-L-cysteine <=> S-[2-carboxy-1-(1H-imidazol-4-yl)ethyl]-3-thiolactate
934. RE3632: S-[2-carboxy-1-(1H-imidazol-4-yl)ethyl]glutathione <=> Glycine + S-[2-carboxy-1-(1 H-imidazol-4-yl)ethyl]-L-cysteine
935. R02810: Iodide => Iodine
936. R00389: Acid => Acyl-CoA
937. R00390: Long-chain carboxylate <=> Acyl-CoA
938. R00286: UDPglucose <=> UDPglucuronate
939. RE2978: Acyl-CoA + L-Carnitine <=> acylcarnitine
940. R01242: 3'-Phosphoadenylyl sulfate + Phenol => Adenosine 3',5'-bisphosphate + Aryl sulfate
941. R00507: 3'-Phosphoadenylyl sulfate => Sulfate + Adenosine 3',5'-bisphosphate
942. R00829: Succinyl-CoA + Acetyl-CoA => 3-Oxoadipyl-CoA
943. R00602: Methanol => Formaldehyde
944. R00605: Methanol <=> Formaldehyde
945. R01384: UDPglucuronate => UDP-D-xylose
946. R01383: UDPglucuronate => beta-D-Glucuronoside
947. RE1691: Cyanide + Thiosulfate <=> Thiocyanate
948. RE0159: Cyanide + Mercaptopyruvate <=> Pyruvate + Thiocyanate
949. R01761: L-Arabinose <=> L-Ribulose
950. R01526: D-Ribulose => D-Ribulose 5-phosphate
951. RE1387: D-Xylulose <=> D-xylulose-1-phosphate
952. R01431: Xylitol <=> D-Xylose
953. R01904: Xylitol <=> L-Xylulose
954. R02166: Ubiquinol <=> Ubiquinone
955. R02175: Ubiquinone => 2-Hexaprenyl-3-methyl-5-hydroxy-6-methoxy-1,4-benzoquinone
956. R02180: Chondroitin => Chondroitin 4-sulfate
957. R02181: Chondroitin => Chondroitin 6-sulfate
958. R02292: L-Aspartate 4-semialdehyde <=> L-2,3-Dihydrodipicolinate
959. R02404: Itaconate => Itaconyl-CoA
960. R02439: L-Ribulose => L-Ribulose 5-phosphate
961. R05551: Propenoate => Acrylamide
962. R02452: S-Benzoate coenzyme A <=> Hippurate
963. R02457: D-Ornithine => 5-Amino-2-oxopentanoic acid
964. R02468: (-)-Limonene => (-)-trans-Carveol
965. R02470: (-)-Limonene => Perillyl alcohol
966. R01758: L-Arabitol <=> L-Arabinose
967. R01759: L-Arabitol <=> L-Arabinose
968. R01903: L-Arabitol <=> L-Xylulose
969. R02577: Propane-1,2-diol <=> Lactaldehyde
970. R02596: Coniferyl alcohol <=> Lignin
971. R02657: 2,5-Dihydroxybenzoate => Gentisate aldehyde
972. RE1483: Chondroitin 4-sulfate <=> Chondroitin
973. RE2513: Cl- <=> hypochlorite
974. RE2274: Oxytocin <=> glycinamide + oxytocin 1-8
975. R02894: D-Proline => 1-Pyrroline-2-carboxylate
976. R02923: D-Arginine => 5-Guanidino-2-oxopentanoate
977. RE0383: L-Gulonate <=> D-Glucuronate
978. R02950: 4-Coumarate => 3,4-Dihydroxy-trans-cinnamate
979. R01579: D-Glutamine => D-Glutamate + NH3
980. RE2308: Vasopressin <=> glycinamide + arginine vasopressin 1-8
981. R02771: dTDPglucose <=> dTDP-4-dehydro-6-deoxy-alpha-D-glucose
982. R02984: dTDPglucose <=> dTDPgalactose
983. R06513: dTDPglucose <=> 4,6-Dideoxy-4-oxo-dTDP-D-glucose
984. R01492: Cob(I)alamin => Cobamide coenzyme
985. R03084: 3-Dehydroquinate <=> 3-Dehydroshikimate
986. R03150: Myosin light chain => Myosin light chain phosphate
987. R06728: Cocaine <=> Ecgonine methyl ester
988. RE1317: L-Iditol <=> L-Sorbose
989. RE2127: Hippurate => o-methylhippurate
990. R06740: Cadaverine => 5-Aminopentanal
991. RE0702: Thiocyanate <=> hypothiocyanite
992. RE1062: Neurotensin <=> neurotensin 1-10 + neurotensin 11-13
993. R03919: Sinapyl alcohol <=> Lignin
994. RE1860: 2',3'-Cyclic UMP <=> 3'-UMP
995. R03162: alpha-D-Fucoside => 6-Deoxy-L-galactose
996. R03970: 3-Cyano-L-alanine => gamma-Glutamyl-beta-cyanoalanine
997. R03971: 3-Cyano-L-alanine => gamma-Glutamyl-beta-aminopropiononitrile
998. R06366: Perillyl aldehyde <=> Perillic acid
999. R04007: 4-Coumaryl alcohol <=> Lignin
1000. R04027: N-Methylputrescine => 1-Methylpyrrolinium
1001. R01071: Phosphoribosyl-ATP => 5-Phospho-alpha-D-ribose 1-diphosphate
1002. R04112: N-Acetylmuramoyl-Ala => N-Acetyl-D-muramoate
1003. R01478: beta-D-Glucuronoside => D-Glucuronate + Alcohol
1004. R03024: 4-Nitrophenyl phosphate => 4-Nitrophenol
1005. R04247: (2-Aminoethyl)phosphonate => CMP-2-aminoethylphosphonate
1006. RE2154: 5alpha-Pregnane-3,20-dione <=> allopregnanolone
1007. R04201: (2R,4S)-2,4-Diaminopentanoate => 2-Amino-4-oxopentanoic acid
1008. RE2306: Thyrotropin releasing hormone <=> 5-Oxo-L-proline + histidyl-prolinamide
1009. R03352: 3-Hydroxy-2-methylpropanoyl-CoA <=> 3-Hydroxy-2-methylpropanoate
1010. R03409: Guanosine 3'-diphosphate 5'-triphosphate => Guanosine 3',5'-bis(diphosphate)
1011. R04693: (S)-N-Methylcoclaurine => 3'-Hydroxy-N-methyl-(S)-coclaurine
1012. R04711: 3-Hexaprenyl-4,5-dihydroxybenzoate => 3-Hexaprenyl-4-hydroxy-5-methoxybenzoate
1013. R02655: Gentisate aldehyde <=> 2,5-Dihydroxybenzoate
1014. R04922: CMP-N-trimethyl-2-aminoethylphosphonate => Diacylglyceryl-N-trimethyl-2-aminoethylphosphonate
1015. R04949: Cyanoglycoside => Cyanohydrin
1016. R04998: cis-beta-D-Glucosyl-2-hydroxycinnamate => cis-2-Hydroxy cinnamate
1017. R05028: Undecaprenyl-diphospho-N-acetylmuramoyl-(N-acetylglucosamine)-L- (C05889) => Undecaprenyl-diphospho-N-acetylmuramoyl-(N-acetylglucosamine)-L- (C05890)
1018. R05030: Undecaprenyl-diphospho-N-acetylmuramoyl-(N-acetylglucosamine)-L- (C05893) => Undecaprenyl-diphospho-N-acetylmuramoyl-(N-acetylglucosamine)-L- (C05894)
1019. R05033: Undecaprenyl-diphospho-N-acetylmuramoyl-(N-acetylglucosamine)-L- (C05898) => Undecaprenyl-diphospho-N-acetylmuramoyl-(N-acetylglucosamine)-L- (C05899)
1020. R05145: Biotinyl-5'-AMP => Holo-[carboxylase]
1021. R02531: Lactaldehyde <=> Methylglyoxal
1022. R00226: (S)-2-Acetolactate <=> Pyruvate
1023. R06119: (+)-Limonene => (+)-trans-Carveol
1024. R05231: 6-Hydroxyhexanoic acid <=> Adipate semialdehyde
1025. R04856: Sulfatide => Galactosylceramide
1026. R01421: Benzoyl phosphate => Benzoate
1027. R02590: N-Trimethyl-2-aminoethylphosphonate => CMP-N-trimethyl-2-aminoethylphosphonate
1028. R05220: Cob(I)yrinate a,c diamide => Adenosyl cobyrinate a,c diamide
1029. R05259: Parathion => Paraoxon
1030. R05421: Parathion => Diethylthiophosphoric acid + 4-Nitrophenol
1031. R05548: Paraoxon => Diethylphosphoric acid + 4-Nitrophenol
1032. R05286: Chloroacetaldehyde <=> Chloroacetic acid
1033. RE2474: Diazepam => Formaldehyde + Nordazepam
1034. RE2473: Diazepam => Temazepam (USP)
1035. RE3515: 3-(Methylthio)propionic acid <=> Propenoate + Methanethiol
1036. RE2823: (-)-Epicatechin <=> (-)-epicatechin sulfate
1037. R05590: Benzamide => Benzoate
1038. R05575: (Hydroxymethylphenyl)succinyl-CoA <=> Benzoylsuccinyl-CoA
1039. R06412: trans-2-Methyl-5-isopropylhexa-2,5-dienoyl-CoA <=> 3-Hydroxy-2,6-dimethyl-5-methylene-heptanoyl-CoA
1040. R06411: cis-2-Methyl-5-isopropylhexa-2,5-dienoyl-CoA <=> 3-Hydroxy-2,6-dimethyl-5-methylene-heptanoyl-CoA
1041. RE2834: (-)-Epigallocatechin <=> (-)-epigallocatechin sulfate
1042. R06942: 5-Carboxy-2-pentenoyl-CoA <=> (3S)-3-Hydroxyadipyl-CoA
1043. R06941: (3S)-3-Hydroxyadipyl-CoA <=> 3-Oxoadipyl-CoA
1044. R06983: S-(Hydroxymethyl)glutathione <=> S-Formylglutathione
1045. RE1388: D-xylulose-1-phosphate <=> Glycolaldehyde + Glycerone phosphate
1046. RE2027: 5-S-cysteinyldopa + 1,4-benzothiazine-o-quinonimine <=> 5-(S-L-cysteinyl)-dopaquinone + 3,4-dihydro-1,4-benzothiazine-3-carboxylate
1047. RE2026: 5-(S-L-cysteinyl)-dopaquinone <=> 1,4-benzothiazine-o-quinonimine
1048. RE2029: benzothiazine <=> 3,5-dihydroxy-3,4-dihydro-1,4-benzothiazine
1049. RE2221: 8-dehydrocholesterol => 27alpha-hydroxy-8-dehydrocholesterol
1050. RE2404: 3'-carboxy-alpha-chromanol => alpha-CEHC-glucuronide
1051. RE2405: gama-carboxyethyl-hydroxychroman => gama-CEHC-glucuronide
1052. RE1050: cyanosulfurous acid anion <=> Cyanate
1053. RE3634: 12(S)-hydroxy-(5Z,8Z,10E,14Z)-eicosatetraenoate => 10-hydroxy-6,8,12-octadecatrienoate
1054. RE3623: 13-hydroxy-5,8,11-octadecatrienoate => 11-hydroxy-7,9-hexadecadienoate
1055. RE3635: 11-hydroxy-7,9-hexadecadienoate => 9-hydroxy-5,7-tetradecadienoate
1056. RE2155: allopregnanolone => 21-hydroxyallopregnanolone
1057. RE2622: 2-hydroxyamino-3,8-dimethylimidazo[4,5-f]quinoxaline => 2-hydroxyamino-MeIQx-N2-(beta-1-glucosiduronyl)-2-hydroxyamino-3,8-dimethylimidazo[4,5-f]quinoxaline
1058. RE2307: gonadotropin releasing hormone <=> gonadotropin releasing hormone 1-5 + glycyl-leucyl-arginyl-prolyl-glycinamide
1059. RE1063: dynorphin A 1-8 <=> dynorphin A (1-5) + dynorphin A (6-8)
1060. RE0904: dynorphin A <=> dynorphin A 1-8 + dynorphin A 9-17
1061. RE1064: dynorphin B <=> dynorphin A (1-5) + dynorphin B (10-13) + dynorphin B (6-9)
1062. RE0936: beta-casomorphin <=> L-Isoleucine + beta-casomorphin (1-6)
1063. RE0937: neocasomorphin <=> L-Isoleucine + neocasomorphin (1-5)
1064. RE0938: apelin-13 <=> L-Phenylalanine + apelin (1-12)
1065. RE3528: (-)-delta-(3',4',5'-trihydroxyphenyl)-gama-valerolactone 3'-sulfate <=> (-)-delta-(3',4',5'-trihydroxyphenyl)-gama-valerolactone 3',4'-disulfate
1066. RE3527: (-)-5-(3,4,5-trihydroxyphenyl)-gama-valerolactone <=> (-)-delta-(3',4',5'-trihydroxyphenyl)-gama-valerolactone 3'-sulfate
1067. RE2824: (-)-5-(3,4,5-trihydroxyphenyl)-gama-valerolactone <=> (-)-delta-(3',4',5'-trihydroxyphenyl)-gama-valerolactone 4'-sulfate
1068. RE2828: (-)-delta-(3',4',5'-trihydroxyphenyl)-gama-valerolactone 4'-sulfate <=> (-)-delta-(3',4',5'-trihydroxyphenyl)-gama-valerolactone 3',4'-disulfate
1069. RE2827: (-)-delta-(3',4',5'-trihydroxyphenyl)-gama-valerolactone 4'-sulfate <=> (-)-delta-(3',4',5'-trihydroxyphenyl)-gama-valerolactone 3',5'-disulfate
1070. RE2829: (-)-delta-(3',4',5'-trihydroxyphenyl)-gama-valerolactone 3',4'-disulfate <=> (-)-delta-(3',4',5'-trihydroxyphenyl)-gama-valerolactone 3',4',5'-trisulfate
1071. RE2822: (-)-delta-(3',4',5'-trihydroxyphenyl)-gama-valerolactone 3',5'-disulfate <=> (-)-delta-(3',4',5'-trihydroxyphenyl)-gama-valerolactone 3',4',5'-trisulfate
1072. RE2514: hypochlorite <=> nitryl chloride
1073. RE2526: dopaminochrome <=> leukoaminochrome
1074. RE2451: cholecystokinin-8 <=> cholecystokinin-8 sulfate
1075. RE2028: 3,4-dihydro-1,4-benzothiazine-3-carboxylate <=> benzothiazine
1076. RE2328: neuromedin C <=> neuromedin C 1-8 + leucyl-methioninamide
1077. RE2265: somatostatin <=> L-Alanine + Glycine + Somatostatin fragment 3-14
1078. RE2268: kinetensin <=> L-Leucine + L-Phenylalanine + kinetensin 1-3 + kinetensin 4-7
1079. RE2269: kinetensin <=> L-Leucine + L-Phenylalanine + kinetensin 1-7
1080. RE2304: kinetensin <=> L-Leucine + kinetensin 1-3 + kinetensin 4-8
1081. RE2270: kinetensin <=> L-Leucine + kinetensin 1-8
1082. RE2272: neuromedin B <=> neuromedin B (1-3) + neuromedin B (4-10)
1083. RE2273: neuromedin N <=> L-Leucine + neuromedin N (1-4)
1084. RE2444: 5-HT-moduline <=> L-leucyl-L-serine + L-alanyl-L-leucine
1085. RE3381: alpha-CEHC-glucuronide <=> 3'-carboxy-alpha-chromanol
1086. RE2541: gama-CEHC-glucuronide <=> D-Glucuronate + gama-carboxyethyl-hydroxychroman
1087. RE2445: N-acetyl-seryl-aspartyl-lysyl-proline <=> N-acetyl-seryl-aspartate + lysyl-proline
1088. RE3282: dermatan sulfate N-acetyl-D-galactosamine-4-sulfaten <=> dermatan sulfate N-acetyl-D-galactosamine + dermatan sulfate N-acetyl-D-galactosamine-4-sulfaten
1089. RE3283: chondroitin N-acetyl-D-galactosamine-6-sulfaten <=> Chondroitin + chondroitin N-acetyl-D-galactosamine-6-sulfaten
1090. RE3284: heparan sulfate N-acetyl-D-galactosamine-6-sulfaten <=> heparan sulfate N-acetyl-D-galactosamine + heparan sulfate N-acetyl-D-galactosamine-6-sulfaten
1091. RE3285: keratan sulfate N-acetyl-D-galactosamine-6-sulfaten <=> keratan sulfate N-acetyl-D-galactosamine + keratan sulfate N-acetyl-D-galactosamine-6-sulfaten
1092. RE2561: bile alcohol => bile alcohol glucuronide
1093. RE2609: alcohol acceptor of glucuronate => beta-D-glucuronoside-acceptor
1094. RE2755: acylethanolamide <=> Ethanolamine
1095. RE2846: acid acceptor of glucuronate => beta-D-glucuronoside-acceptor
1096. R00076: Phosphorylase b => Phosphorylase a
1097. R00106: Ferricytochrome <=> Ferrocytochrome
1098. R00162: Protein <=> Phosphoprotein
1099. R00164: Phosphoprotein <=> Protein
1100. R00234: Acetyl-CoA + Peptide <=> CoA + Nalpha-Acetylpeptide
1101. R00275: O2.- <=> H2O2
1102. R00329: Nucleoside diphosphate => Nucleotide
1103. R00334: Nucleoside phosphate <=> GDP
1104. R00379: Deoxynucleoside triphosphate + DNA <=> Pyrophosphate + DNA
1105. R00383: Acyl-CoA <=> CoA + Carboxylate
1106. R00388: Acyl-CoA => trans-2,3-Dehydroacyl-CoA + H2O2
1107. R00392: Acyl-CoA <=> 2,3-Dehydroacyl-CoA
1108. R00395: Acyl-CoA + Glycine <=> CoA + N-Acylglycine
1109. R00444: Nucleoside triphosphate + RNA <=> Pyrophosphate + RNA
1110. R00598: S-Adenosyl-L-methionine + tRNA => S-Adenosyl-L-homocysteine + tRNA containing N2-methylguanine
1111. R00600: S-Adenosyl-L-methionine + tRNA => S-Adenosyl-L-homocysteine + tRNA containing N7-methylguanine
1112. R00601: S-Adenosyl-L-methionine + tRNA => S-Adenosyl-L-homocysteine + tRNA containing 5-methylaminomethyl-2-thiouridylate
1113. R00625: Primary alcohol <=> Aldehyde
1114. R00634: Aldehyde <=> Acid
1115. R01029: Acylcholine => Choline + Carboxylate
1116. R01122: Isopentenyl diphosphate + tRNA <=> Pyrophosphate + tRNA containing 6-isopentenyladenosine
1117. R01139: dATP + D-Glucose => dADP + D-Glucose 6-phosphate
1118. R01140: dATP + D-Fructose => dADP + D-Fructose 6-phosphate
1119. R01195: Reduced ferredoxin <=> Oxidized ferredoxin
1120. R01263: N-Acyl-L-amino acid <=> Carboxylate + L-Amino acid
1121. R01327: ITP + D-Mannose => IDP + D-Mannose 6-phosphate
1122. R01330: dATP + D-Mannose => dADP + D-Mannose 6-phosphate
1123. R01375: L-Glutamine + Phenylpyruvate <=> 2-Oxoglutaramate + L-Phenylalanine
1124. R01402: 5'-Methylthioadenosine => Adenine + S-Methyl-5-thio-D-ribose 1-phosphate
1125. R01404: Acyl-[acyl-carrier protein] <=> trans-2,3-Dehydroacyl-[acyl-carrier protein]
1126. R01501: Glycosyl-N-acylsphingosine => Sugar + N-Acylsphingosine
1127. R01705: Hexadecanoic acid + Protein <=> Palmitoyl-protein
1128. R01810: N-Acyl-O-acetylneuraminate => N-Acetylneuraminate + Acetate
1129. R01886: N(omega)-(ADP-D-ribosyl)-L-arginine <=> L-Arginine + ADPribose
1130. R01931: Thiosulfate + Hydrogen cyanide <=> Sulfite + Thiocyanate
1131. R01964: ITP + D-Glucosamine => IDP + D-Glucosamine 6-phosphate
1132. R01965: dATP + D-Glucosamine => dADP + D-Glucosamine 6-phosphate
1133. R02048: (R)-3-Amino-2-methylpropanoate + 2-Oxoglutarate <=> 2-Methyl-3-oxopropanoate + L-Glutamate
1134. R02050: (R)-3-Amino-2-methylpropanoate + Pyruvate <=> 2-Methyl-3-oxopropanoate + L-Alanine
1135. R02122: 3'-Phosphoadenylyl sulfate + N-Desulfoheparin => Adenosine 3',5'-bisphosphate + Heparin
1136. R02222: Stearoyl-CoA => Oleoyl-CoA
1137. R02248: 3'-Phosphopolynucleotide <=> Polynucleotide
1138. R02249: 5'-Phosphopolynucleotide <=> Polynucleotide
1139. R02299: alpha-D-Ribose 1-phosphate <=> alpha-D-Ribose 5-phosphate
1140. R02387: Acetyl-CoA + Aniline <=> CoA + N-Acetylarylamine
1141. R02418: Ubiquitin C-terminal thiolester <=> Ubiquitin + Thiol
1142. R02430: Erythritol => D-Erythritol 4-phosphate
1143. R02513: NG,NG-Dimethyl-L-arginine => Dimethylamine + L-Citrulline
1144. R02580: Prostaglandin E2 + NAD+ <=> (5Z,13E)-11alpha-Hydroxy-9,15-dioxoprost-13-enoate + NADH
1145. R02584: Protein tyrosine => Protein tyrosine phosphate
1146. R02585: Protein tyrosine phosphate <=> Protein tyrosine
1147. R02586: 3'-Phosphoadenylyl sulfate + Protein tyrosine => Adenosine 3',5'-bisphosphate + Protein tyrosine-O-sulfate
1148. R02621: Peptidyl-L-arginine => Protein L-citrulline + NH3
1149. R02767: (3R)-3-Hydroxyacyl-[acyl-carrier protein] <=> 3-Oxoacyl-[acyl-carrier protein]
1150. R02768: Acyl-[acyl-carrier protein] + Malonyl-[acyl-carrier protein] => 3-Oxoacyl-[acyl-carrier protein] + Acyl-carrier protein
1151. R02769: N-Acylneuraminate 9-phosphate => N-Acyl-D-mannosamine 6-phosphate + Phosphoenolpyruvate
1152. R02814: Oleoyl-[acyl-carrier protein] => Acyl-carrier protein + (9Z)-Octadecenoic acid
1153. R02848: D-Hexose => D-Hexose 6-phosphate
1154. R02849: ITP + D-Hexose => IDP + D-Hexose 6-phosphate
1155. R02850: dATP + D-Hexose => dADP + D-Hexose 6-phosphate
1156. R02865: D-Sorbitol => Sorbitol 6-phosphate
1157. R02867: ITP + D-Sorbitol => IDP + Sorbitol 6-phosphate
1158. R02868: dATP + D-Sorbitol => dADP + Sorbitol 6-phosphate
1159. R02903: Rhodopsin => Phosphorhodopsin
1160. R02961: S-Adenosyl-L-methionine + DNA adenine => S-Adenosyl-L-homocysteine + DNA 6-methylaminopurine
1161. R03020: tRNA uridine <=> tRNA pseudouridine
1162. R03042: Polyphosphate => Polyphosphate
1163. R03173: 2-Methylbutanoyl-CoA + Acceptor <=> 2-Methylbut-2-enoyl-CoA + Reduced acceptor
1164. R03176: 3beta-Hydroxy-delta5-steroid + NAD+ <=> 3-Oxo-delta5-steroid + NADH
1165. R03274: beta-Adrenergic receptor <=> Phospho-beta-adrenergic receptor
1166. R03319: alpha-D-Hexose 1-phosphate <=> alpha-D-Hexose 6-phosphate
1167. R03344: N,N-Dimethylaniline => N,N-Dimethylaniline N-oxide
1168. R03422: 2',3'-Cyclic nucleotide <=> Nucleoside 2'-phosphate
1169. R03449: [Pyruvate dehydrogenase (lipoamide)] => [Pyruvate dehydrogenase (lipoamide)] phosphate
1170. R03450: [Pyruvate dehydrogenase (lipoamide)] phosphate => [Pyruvate dehydrogenase (lipoamide)]
1171. R03493: 3-Hydroxy-3-(4-methylpent-3-en-1-yl)glutaryl-CoA <=> 3-(4-Methylpent-3-en-1-yl)-pent-2-enedioyl-CoA